Slc41a3 (MGI:MGI:1918949)
GO-CAM causal activity model. Organism: Mus musculus.

Annotated activities:
- Slc41a3 has protein binding [physical interaction: PMID 11591653]